Text mining of the figure suggests these Homo sapiens genes: TLR4, TLR2, MAL, MYD88, SYK, TLR3, IRAK4, IRAK2, TLR9, TRAF6, MALT1, CARD9, IRF3, IRF7, IRF5

Caption: Signal pathway activation by the main TLR and CLR receptors that detect Candida. Signalling through TLRs proceeds mainly via TRAF6 with a variety of adaptor proteins acting as intermediaries between receptor and TRAF6. Foremost among these is MyD88 which is utilised by all known TLRs except TLR3. As well as MyD88, there are other adaptor molecules, including TRIF, MAL, and TRAM, with the different TLRs using different combinations of these adaptors. Activation of these adaptors leads to activation of IRAK1, 2, and 4 followed by ubiquitination of TRAF6 which leads to subsequent activation of downstream signalling pathways. Signalling through CLRs utilises cytoplasmic ITAM domains to interact with the SYK adaptor molecule, activating the Card-9-Bcl10-Malt1 protein complex. Some CLRs, such as Dectin-1, include a modified ITAM domain in their cytoplasmic domain. Others, such as Dectin-2, associate with other receptor molecules, notably the FcRγ and DAP12 proteins, which possess the ITAM domain that transduces the signal into the cell. In all cases, the net effect is to activate the MAPK and NF-κB pathways, leading to upregulation of specific gene transcription. In addition to this, TLRs are also known to activate transcription via members of the IRF family, including IRF3, IRF5, and IRF7.
Paper: Mucosal Immunity and Candida albicans Infection. David L. Moyes, et al. Clin Dev Immunol. 2011;2011:346307. PMC3137974, F1
Pathway figure: Signal pathway activation by the main TLR and CLR receptors that detect Candida
